GCLM (Homo sapiens): relations recorded in KEGG
The pairs below are inferred automatically from reactions and complexes. Any citations are for those, not for the pair itself.

GCLM catalyses a step that follows the step catalysed by GGH.
GCLM catalyses a step that precedes the step catalysed by CARS2; NFS1.